Pathway: molybdopterin biosynthesis
Organism: Bacillus licheniformis (strain ATCC 14580 / DSM 13 / JCM 2505 / CCUG 7422 / NBRC 12200 / NCIMB 9375 / NCTC 10341 / NRRL NRS-1264 / Gibson 46)

Class: Cofactor biosynthesis

Member: GTP 3',8-cyclase, gene moaA (BLi03915), UniProt Q65DY5, EC 4.1.99.22
  GTP + AH2 + S-adenosyl-L-methionine = (8S)-3',8-cyclo-7,8-dihydroguanosine 5'-triphosphate + 5'-deoxyadenosine + L-methionine + A + H(+) [RHEA:49576]
  Cofactors: [4Fe-4S] cluster
  Function: Catalyzes the cyclization of GTP to (8S)-3',8-cyclo-7,8-dihydroguanosine 5'-triphosphate.
  Evidence for the pathway: by sequence model
Member: Cyclic pyranopterin monophosphate synthase, gene moaC (BLi00617), UniProt Q65N05, EC 4.6.1.17
  (8S)-3',8-cyclo-7,8-dihydroguanosine 5'-triphosphate = cyclic pyranopterin phosphate + diphosphate [RHEA:49580]
  Evidence for the pathway: by sequence model
